Curated lipid reactions of one Homo sapiens enzyme (SwissLipids):

- H2O + 1,2-diacyl-sn-glycero-3-phospho-1D-myo-inositol-4,5-bisphosphate => 1D-myo-inositol 1,4,5-trisphosphate + 1,2-diacyl-sn-glycerol + H+ [RHEA:33180]

This is PLCB1 (1-phosphatidylinositol 4,5-bisphosphate phosphodiesterase beta-1, Q9NQ66), Homo sapiens.